Pathway figure: Modeling Molecular and Cellular Aspects of Human Disease using the Nematode Caenorhabditis elegans
Paper: Modeling Molecular and Cellular Aspects of Human Disease using the Nematode Caenorhabditis elegans. Gary A. Silverman, et al. Pediatr Res. ;65(1):10-18. PMC2731241, F1
Text mining of the figure suggests these Caenorhabditis elegans genes: deg-1, mec-4, deg-3, gsa-1, crt-1, itr-1, ced-4, egl-1, ced-9, clp-1, tra-3, ced-3, asp-3, asp-4, asp-1, cpl-1, srp-6

Caption: C. elegans cell death pathways. A. The now classical core apoptosis pathway occurs in development and the germ line, but rarely in the adult soma. Upstream regulators block activation of the caspase, CED-3. B. The neurodegenerin pathway was first described in mechanosensory neurons and stimulated by mutations that elicit excitotoxic injury. A rise in [Ca2+]i triggers peptidase activity that kills the cells over several hours. Although not pictured, lysosomal injury and acidification of the cytoplasm may contribute to injury. The necrosis pathway is triggered after different types of stress (hypotonic, thermal, oxidative, hypoxic) and is most evident within the intestinal cytoplasm. C. An intracellular serpin (SRP-6) protects the lysosome from stress-induced injury and also protects the cell itself from lysosome-induced damage. There is strong genetic, biochemical and morphological evidence for the conservation of these pathways in higher eukaryotes, including humans.
